L-threonine biosynthesis in Petrotoga mobilis (strain DSM 10674 / SJ95)

Class: Amino-acid biosynthesis

Sub-pathway: L-threonine from L-aspartate
Step 4 of 5: Homoserine kinase, gene thrB (Pmob_1581), UniProt A9BGN7, EC 2.7.1.39
  L-homoserine + ATP = O-phospho-L-homoserine + ADP + H(+) [RHEA:13985]
  Location: Cytoplasm
  Function: Catalyzes the ATP-dependent phosphorylation of L-homoserine to L-homoserine phosphate.
  Evidence for the pathway: by sequence model
